Reaction: Reduced trypanothione + 1-Chloro-2,4-dinitrobenzene <-> HCl + Bis-(2,4-dinitrobenzyl)trypanothione (SABIO-RK)

Crithidia fasciculata: enzyme. Source: Trypanothione S-transferase activity in a trypanosomatid ribosomal elongation factor 1B (PMID 15073172).
  - Reduced trypanothione + 1-Chloro-2,4-dinitrobenzene => HCl + Bis-(2,4-dinitrobenzyl)trypanothione; tissue choanomastigote; pH 6.5, 25 °C; concentration(Reduced trypanothione) 0.0004 M, Vmax 5.75e-11 ± 2.333e-12 mol/s, kcat 236 s^-1, Km(1-Chloro-2,4-dinitrobenzene) 0.00019 ± 2.7e-05 M, kcat/Km(1-Chloro-2,4-dinitrobenzene) 1.2e+06 M^-1 s^-1, concentration(1-Chloro-2,4-dinitrobenzene) 0 to 0.0004 M
  - Reduced trypanothione + 1-Chloro-2,4-dinitrobenzene => HCl + Bis-(2,4-dinitrobenzyl)trypanothione; tissue choanomastigote; inhibited by Cibacron blue 3GA
  - Reduced trypanothione + 1-Chloro-2,4-dinitrobenzene => HCl + Bis-(2,4-dinitrobenzyl)trypanothione; tissue choanomastigote; inhibited by Reactive blue 4; rate law Inhibition; pH 7.5, 25 °C; concentration(Reactive blue 4) 2e-06 to 0.0001 M, concentration(Reduced trypanothione) 0.0004 M, Ki(Reactive blue 4) 4.9e-05 ± 1.7e-05 M, concentration(1-Chloro-2,4-dinitrobenzene) 0.0004 M
Crithidia fasciculata:
  - 1-Chloro-2,4-dinitrobenzene + Reduced trypanothione => HCl + Bis-(2,4-dinitrobenzyl)trypanothione; pH 6.5, 25 °C; concentration(1-Chloro-2,4-dinitrobenzene) 0.0004 M, concentration(Reduced trypanothione) 0 to 0.0004 M, kcat/Km(Reduced trypanothione) 1.2e+06 M^-1 s^-1, Km(Reduced trypanothione) 0.000159 ± 1.9e-05 M, Vmax 4.617e-11 ± 2e-12 mol/s, kcat 190 s^-1